SynGO synapse annotation of Kcna2
GO-CAM causal activity model. Organism: Rattus norvegicus.
Rationale: Voltage clamp experiments in the Calyx of Held using the specific blocker for Kv1.2 TsTX-Kalpha. Note that in this study the Kv1.2 channels are presynaptically very close to but not in the Calyx terminal.. Experimental description: MM: p.28: Cochlear nucleus and brainstem slices (100-150 mm thick) were prepared as previously described (Rusznak et al. 1997; Dodson et al. 2002). 8-14 day old Wistar and Lister Hooded rats were killed by decapitation in accordance with the UK Animals -- Highlighted 15 Feb 2017
Gene products: Kcna2

Annotated activities:
1. voltage-gated monoatomic ion channel activity involved in regulation of presynaptic membrane potential, enabled by Kcna2 [patch-clamp recording, pharmacological assay: PMID 12777451]
   occurs in: calyx of Held [PMID 12777451]

2. voltage-gated monoatomic ion channel activity involved in regulation of presynaptic membrane potential, enabled by Kcna2 [patch-clamp recording, pharmacological assay: PMID 12777451]
   occurs in: glutamatergic synapse (part of brainstem) [PMID 12777451]